MNXR110199: menth-8-en-2-ol:NAD+ oxidoreductase

Reaction: NADH + (1S,4R)-isodihydrocarvone + H(+) = (1S,2S,4R)-isodihydrocarveol + NAD(+)
Mass and charge balanced.
Compounds:
- NADH (MNXM10; chebi:57945), C21H27N7O14P2, charge -2, SMILES NC(=O)C1=CN([C@@H]2O[C@H](COP(=O)([O-])OP(=O)([O-])OC[C@H]3O[C@@H](N4C=NC5=C4N=CN=C5N)[C@H](O)[C@@H]3O)[C@@H](O)[C@H]2O)C=CC1
- (1S,4R)-isodihydrocarvone (MNXM1863; chebi:166), C10H16O, charge 0, SMILES C=C(C)[C@@H]1CC[C@H](C)C(=O)C1
- H(+) (MNXM1; mnx:PROTON), H, charge 1, SMILES [H+]
- (1S,2S,4R)-isodihydrocarveol (MNXM4907; chebi:50233), C10H18O, charge 0, SMILES C=C(C)[C@@H]1CC[C@H](C)[C@@H](O)C1
- NAD(+) (MNXM8; chebi:57540), C21H26N7O14P2, charge -1, SMILES NC(=O)C1=CC=C[N+]([C@@H]2O[C@H](COP(=O)([O-])OP(=O)([O-])OC[C@H]3O[C@@H](N4C=NC5=C4N=CN=C5N)[C@H](O)[C@@H]3O)[C@@H](O)[C@H]2O)=C1
EC numbers: 1.1.1.296 (dihydrocarveol dehydrogenase)

The same reaction in each source database:
- KEGG R06382 (menth-8-en-2-ol:NAD+ oxidoreductase): (1S,2S,4R)-Iso-dihydrocarveol + NAD+ <=> (1S,4R)-Iso-dihydrocarvone + NADH + H+
- MetaCyc RXN-9433: (+)-isodihydrocarveol + NAD+ => (+)-isodihydrocarvone + NADH + H+
- Rhea 32415: (1S,2S,4R)-isodihydrocarveol + NAD(+) = (1S,4R)-isodihydrocarvone + NADH + H(+)
- ModelSEED rxn39698 (menth-8-en-2-ol:NAD+ oxidoreductase): NAD + (1S,2S,4R)-Iso-dihydrocarveol = NADH + H+ + (1S,4R)-Iso-dihydrocarvone
